Pathway: thiamine diphosphate biosynthesis
Organism: Pyrobaculum neutrophilum (strain DSM 2338 / JCM 9278 / NBRC 100436 / V24Sta) (Thermoproteus neutrophilus)

Class: Cofactor biosynthesis

Member: Thiamine thiazole synthase, gene thi4 (Tneu_1052), UniProt B1YDX0, EC 2.4.2.59
  hydrogen sulfide + glycine + NAD(+) = ADP-5-ethyl-4-methylthiazole-2-carboxylate + nicotinamide + 3 H2O + H(+) [RHEA:55704]
  Cofactors: Fe(2+)
  Function: Involved in the biosynthesis of the thiazole moiety of thiamine. Catalyzes the conversion of NAD and glycine to adenosine diphosphate 5-(2-hydroxyethyl)-4-methylthiazole-2-carboxylate (ADT), an adenylated thiazole intermediate, using free sulfide as a source of sulfur.
  Evidence for the pathway: by sequence model
